Wortmannin Reduces Insulin Signaling and Death in Seizure-Prone Pcmt1−/− Mice
Wortmannin Reduces Insulin Signaling and Death in Seizure-Prone Pcmt1−/− Mice. Kennen B. MacKay, et al. PLoS One. 2012;7(10):e46719. PMC3465263, Figure 10

Wortmannin inhibits PI3K class kinases and has been shown to inhibit insulin signaling. The elevated insulin signaling in Pcmt1−/− animals could arise from aberrant Akt activation (hypothesis 1 or 2), and/or aberrant interaction between Akt1 and mTOR (hypothesis 1 or 2) or activation of an alternate growth pathway (hypothesis 3).

Automatic matches of the figure's words to Homo sapiens gene names (unchecked): PTEN, AN, PCMT1
